RXFP4: pathway-derived functional interactions
Reactome functional interaction network. Organism: Homo sapiens.

RXFP4 is functionally linked, without direction, to [same complex, shared input] GNAI1, GNAI2, GNAI3, GNAT3, GNB1, GNG2, INSL5, RLN3.
RXFP4 is inhibited by (-) [inhibition] GPSM1, GPSM3.